Causal activity model. Organism: Mus musculus.

1. activity of Ndp [mutant phenotype: PMID 9071226]
   is causally upstream of or within retinal rod cell differentiation [mutant phenotype: PMID 9071226]

2. activity of Ndp [mutant phenotype: PMID 9071226]
   is causally upstream of or within action potential [mutant phenotype: PMID 9071226]

3. activity of Ndp [mutant phenotype: PMID 9071226]
   is causally upstream of or within cone retinal bipolar cell differentiation [mutant phenotype: PMID 9071226]

4. activity of Ndp [mutant phenotype: PMID 9071226]
   is causally upstream of or within retinal pigment epithelium development [mutant phenotype: PMID 9071226]

5. activity of Ndp [mutant phenotype: PMID 9071226]
   is causally upstream of or within retina development in camera-type eye [mutant phenotype: PMID 9071226]

Gene products: Ndp

Model: Ndp mouse PMID:9071226